Reaction: des-Arg1-bradykinin (MNXM1133068) + H(+) (MNXM1) + L-arginine (MNXM739527) = bradykinin (MNXM2505) + H2O (WATER)
Mass and charge balanced.
Compounds:
- des-Arg1-bradykinin (MNXM1133068; sabiorkM:32097), C44H61N11O10, charge 0, SMILES N=C(N)NCCCC(N=C(O)C(CC1=CC=CC=C1)N=C(O)C1CCCN1C(=O)C(CO)N=C(O)C(CC1=CC=CC=C1)N=C(O)CN=C(O)C1CCCN1C(=O)C1CCCN1)C(=O)O
- H(+) (MNXM1; mnx:PROTON), H, charge 1, SMILES [H+]
- L-arginine (MNXM739527; chebi:32682), C6H15N4O2, charge 1, SMILES NC(=[NH2+])NCCC[C@H]([NH3+])C(=O)[O-]
- bradykinin (MNXM2505; chebi:132988), C50H75N15O11, charge 2, SMILES NC(=[NH2+])NCCC[C@H](NC(=O)[C@H](CC1=CC=CC=C1)NC(=O)[C@@H]1CCCN1C(=O)[C@H](CO)NC(=O)[C@H](CC1=CC=CC=C1)NC(=O)CNC(=O)[C@@H]1CCCN1C(=O)[C@@H]1CCCN1C(=O)[C@@H]([NH3+])CCCNC(N)=[NH2+])C(=O)[O-]
- H2O (WATER; mnx:WATER), H2O, charge 0, SMILES [H]O[H]

The same reaction in each source database:
- SABIO-RK: H2O + Bradykinin = L-Arginine + des-Arg1-bradykinin

Names: Xaa-Pro aminopeptidase
EC numbers: 3.4.11.9 (Xaa-Pro aminopeptidase)
Source identifiers: SABIO-RK 15738
MetaNetX MNXR195125
